(R)-Malyl-CoA
KEGG compound C20747
Also called: (3R)-3-Carboxy-3-hydroxypropanoyl-CoA

[Properties]
  Formula: C25H40N7O20P3S
  Exact mass: 883.1262
  Mol weight: 883.61

[Reactions]
  Succinyl-CoA + (R)-Malate <=> Succinate + (R)-Malyl-CoA (R10641, EC 2.8.3.20)

[Cross-references]
  PubChem: 254741215
